Organism: Homo sapiens

Regulation collected from pathway and interaction resources:
- NFKB1 (Nuclear factor NF-kappa-B p105 subunit) induces transcription of [this gene product] [ENCODE, TransmiR; PMID 17911593, 18940871, 24059932, 26899994, 28087411]
- RELA (Transcription factor p65) induces transcription of [this gene product] [TransmiR; PMID 22114673, 24059932, 24769202, 25092144, 25200074]
- FOXP3 (Forkhead box protein P3) induces transcription of [this gene product] [TransmiR; PMID 19144316, 19234151, 20209161, 21743493]
- STAT3 (Signal transducer and activator of transcription 3) activates (majority of sources) or inhibits [this gene product] [ExTRI, TransmiR; PMID 23676217, 23750211, 23674757, 25092123]
- BRCA1 (Breast cancer type 1 susceptibility protein) represses transcription of [this gene product] [TransmiR; PMID 22936386, 25800897, 27596294]
- SMAD4 (SMAD family member 4) induces transcription of [this gene product] [TransmiR; PMID 18794355, 27626488, 28359146]
- MYB (Transcriptional activator Myb) induces transcription of [this gene product] [TransmiR; PMID 21296997, 26985867]
- TP63 (Tumor protein 63) inhibits (majority of sources) or activates [this gene product] [ExTRI, TransmiR; PMID 22797073, 28418858]
- YY1 (Transcriptional repressor protein YY1) activates (majority of sources) or inhibits [this gene product] [TransmiR; PMID 24675724, 26985867]
- AGO2 (Protein argonaute-2) represses transcription of [this gene product] [TransmiR; PMID 24263100]
- AKT1 (RAC-alpha serine/threonine-protein kinase) represses transcription of [this gene product] [TransmiR; PMID 19699171]
- BCL6 (B-cell lymphoma 6 protein) represses transcription of [this gene product] [TransmiR; PMID 23166356]
- BCR (Breakpoint cluster region protein) induces transcription of [this gene product] [TransmiR; PMID 18048365]
- BRD4 (Bromodomain-containing protein 4) induces transcription of [this gene product] [TransmiR; PMID 26855180]
- CAMP (Cathelicidin antimicrobial peptide) induces transcription of [this gene product] [TransmiR; PMID 20209161]
- EED (Polycomb protein EED) represses transcription of [this gene product] [TransmiR; PMID 24699235]
- ELK3 (ETS domain-containing protein Elk-3) represses transcription of [this gene product] [TransmiR; PMID 25401928]
- ETS1 (Protein C-ets-1) regulates transcription of [this gene product] [TransmiR; PMID 20435894]
- ETS2 (Protein C-ets-2) induces transcription of [this gene product] [ExTRI, TransmiR; PMID 24362029]
- EZH2 (Histone-lysine N-methyltransferase EZH2) represses transcription of [this gene product] [TransmiR; PMID 24699235]
- FOSB (Protein FosB) induces transcription of [this gene product] [TransmiR; PMID 18048365]
- HDAC2 (Histone deacetylase 2) represses transcription of [this gene product] [TransmiR; PMID 24675724]
- HDAC4 (Histone deacetylase 4) represses transcription of [this gene product] [TransmiR; PMID 24675724]
- HIF1A (Hypoxia-inducible factor 1-alpha) induces transcription of [this gene product] [TransmiR; PMID 21807897]
- IRF1 (Interferon regulatory factor 1) represses transcription of [this gene product] [TransmiR; PMID 22170100]
- IRF3 (Interferon regulatory factor 3) induces transcription of [this gene product] [TransmiR; PMID 27530922]
- IRF4 (Interferon regulatory factor 4) induces transcription of [this gene product] [TransmiR; PMID 21680528]
- JUNB (Transcription factor JunB) induces transcription of [this gene product] [TransmiR; PMID 18048365]
- KMT2A (Histone-lysine N-methyltransferase 2A) induces transcription of [this gene product] [TransmiR; PMID 24699235]
- RBBP5 (Retinoblastoma-binding protein 5) induces transcription of [this gene product] [TransmiR; PMID 24699235]
- SMAD3 (SMAD family member 3) induces transcription of [this gene product] [TransmiR; PMID 27626488]
- SPI1 (Transcription factor PU.1) induces transcription of [this gene product] [TransmiR; PMID 21730352]
- STAT1 (Signal transducer and activator of transcription 1-alpha/beta) induces transcription of [this gene product] [TransmiR; PMID 26156524]
- STAT5A (Signal transducer and activator of transcription 5A) induces transcription of [this gene product] [TransmiR; PMID 23676217]
- TGFB1 (Transforming growth factor beta-1 proprotein) induces transcription of [this gene product] [TransmiR; PMID 18794355]
- TP53 (Cellular tumor antigen p53) represses transcription of [this gene product] [TransmiR; PMID 20170545]

Target: hsa-miR-155-5p
Identifier: MIMAT0000646